raspberry ketone biosynthesis (MetaCyc pathway; reactions matched in BKMS-react)

1. 4-coumaroyl-CoA + malonyl-CoA + H2O = 2 CoA + 4-hydroxybenzalacetone + 2 CO2
   enzyme: benzalacetone synthase (EC 2.3.1.212)
   note: natural substrates
   ids: MetaCyc RXN-8458; BRENDA BR50404
2. 4-hydroxyphenylbutan-2-one + NADP+ = H+ + 4-hydroxybenzalacetone + NADPH
   enzyme:  (EC 1.3.1)
   note: natural substrates
   ids: MetaCyc RXN-8459
Gene names in square brackets are Swiss-Prot proteins with that EC number.